Data on one enzyme class from the literature (BRENDA)
Reaction: S-adenosyl-L-methionine + Phenol = S-adenosyl-L-homocysteine + anisole

Substrates and products:
- 3-methoxy- and 3,5-dimethoxy-substituted 4-hydroxy-benzaldehydes, -benzoic acids, and -acetophenones are the preferred substrates. The corresponding 3,4-dihydroxy compounds are methylated relatively slowly, while the 3-hydroxy-4-methoxy compounds are almost inactive as substrates. Substituents in both the 2 and 4 positions relative to the hydroxyl group appear to be essential for significant enzyme attack of a substrate. Xenobiotic compounds such as 2,4-dichlorophenol and 2,4-dibromophenol are methylated almost as readily as 4-hydroxy-3-methoxyacetophenone. No substrates: homovanillic acid, caffeic acid, ferulic acid; Phanerodontia chrysosporium [Coulter 1993]
- S-adenosyl-L-methionine + 2,4-dibromophenol -> S-adenosyl-L-homocysteine + 2,4-dibromo-1-methoxybenzene; Phanerodontia chrysosporium [Coulter 1993]
- S-adenosyl-L-methionine + 2,4-dichlorophenol -> S-adenosyl-L-homocysteine + 2,4-dichloro-1-methoxybenzene; Phanerodontia chrysosporium [Coulter 1993]
- S-adenosyl-L-methionine + 4-hydroxy-3,5-dimethoxyacetophenone -> S-adenosyl-L-homocysteine + 3,4,5-trimethoxyacetophenone; Phanerodontia chrysosporium [Coulter 1993]
- S-adenosyl-L-methionine + 4-hydroxy-3,5-dimethoxybenzaldehyde -> S-adenosyl-L-homocysteine + 3,4,5-trimethoxybenzaldehyde; Phanerodontia chrysosporium [Coulter 1993]
- S-adenosyl-L-methionine + 4-hydroxy-3,5-dimethoxybenzoic acid -> S-adenosyl-L-homocysteine + 3,4,5-trimethoxybenzoic acid; Phanerodontia chrysosporium [Coulter 1993]
- S-adenosyl-L-methionine + 4-hydroxy-3-methoxyacetophenone -> S-adenosyl-L-homocysteine + 3,4-dimethoxyacetophenone; Phanerodontia chrysosporium [Coulter 1993]
- S-adenosyl-L-methionine + 4-hydroxy-3-methoxybenzaldehyde -> S-adenosyl-L-homocysteine + 3,4-dimethoxybenzaldehyde; Phanerodontia chrysosporium [Coulter 1993]
- S-adenosyl-L-methionine + 4-hydroxy-3-methoxybenzoic acid -> S-adenosyl-L-homocysteine + 3,4-dimethoxybenzoic acid; Phanerodontia chrysosporium [Coulter 1993]
- S-adenosyl-L-methionine + acetaminophen -> S-adenosyl-L-homocysteine + N-(4-methoxyphenyl)-acetamide; Homo sapiens [Pazmino 1978]
- S-adenosyl-L-methionine + m-bromophenol -> S-adenosyl-L-homocysteine + m-bromoanisole; Oryctolagus cuniculus [Axelrod 1968]
- S-adenosyl-L-methionine + m-chlorophenol -> S-adenosyl-L-homocysteine + m-chloroanisole; Oryctolagus cuniculus [Axelrod 1968]
- S-adenosyl-L-methionine + m-methoxyphenol -> S-adenosyl-L-homocysteine + 1,3-dimethoxybenzene; Oryctolagus cuniculus [Axelrod 1968]
- S-adenosyl-L-methionine + m-nitrophenol -> S-adenosyl-L-homocysteine + m-nitroanisole; Oryctolagus cuniculus [Axelrod 1968]
- S-adenosyl-L-methionine + o-chlorophenol -> S-adenosyl-L-homocysteine + o-chloroanisole; Oryctolagus cuniculus [Axelrod 1968]
- S-adenosyl-L-methionine + o-methoxyphenol -> S-adenosyl-L-homocysteine + veratrole; Oryctolagus cuniculus [Axelrod 1968]
- S-adenosyl-L-methionine + o-methylphenol -> S-adenosyl-L-homocysteine + o-methylanisole; Oryctolagus cuniculus [Axelrod 1968]
- S-adenosyl-L-methionine + p-chlorophenol -> S-adenosyl-L-homocysteine + p-chloroanisole; Oryctolagus cuniculus [Axelrod 1968]
- S-adenosyl-L-methionine + p-ethylphenol -> S-adenosyl-L-homocysteine + p-ethylanisole; Oryctolagus cuniculus [Axelrod 1968]
- S-adenosyl-L-methionine + p-hydroxyacetanilide -> S-adenosyl-L-homocysteine + p-methoxyacetanilide; Oryctolagus cuniculus [Axelrod 1968]
- S-adenosyl-L-methionine + p-methoxyphenol -> S-adenosyl-L-homocysteine + 1,4-dimethoxybenzene; Oryctolagus cuniculus [Axelrod 1968]
- S-adenosyl-L-methionine + p-methylphenol -> S-adenosyl-L-homocysteine + p-methylanisole; Oryctolagus cuniculus [Axelrod 1968]
- S-adenosyl-L-methionine + phenol -> S-adenosyl-L-homocysteine + anisole; Cavia porcellus, Mus musculus, Oryctolagus cuniculus, Homo sapiens [Axelrod 1968, Pazmino 1978]

Inhibitors (-):
- not inhibitory: EDTA, Mg2+, Ca2+, iodoacetamide; Phanerodontia chrysosporium [Coulter 1993]
- Ag+ (0.1 mM, no resiudal activity); Phanerodontia chrysosporium [Coulter 1993]
- Cu2+ (0.1 mM, no resiudal activity); Phanerodontia chrysosporium [Coulter 1993]
- Hg2+ (0.1 mM, no resiudal activity); Phanerodontia chrysosporium [Coulter 1993]
- Mg2+ (10 mM, 61% inhibition); Cavia porcellus [Axelrod 1968]
- NEM (0.1 mM, 90% inhibition); Cavia porcellus [Axelrod 1968]
- PCMB (0.01 mM, 85% inhibition); Cavia porcellus [Axelrod 1968]
- Phenylmercuriacetate (0.01 mM, no resiudal activity); Phanerodontia chrysosporium [Coulter 1993]
- S-adenosyl-L-homocysteine (product inhibition); Phanerodontia chrysosporium [Coulter 1993]
- SKF 525 (0.5 mM, 56% inhibition); Cavia porcellus [Axelrod 1968]
- Zn2+ (0.1 mM, 45% resiudal activity); Phanerodontia chrysosporium [Coulter 1993]

Ki:
- 0.041 mM for S-adenosyl-L-homocysteine (pH 8.0, 37°C); Phanerodontia chrysosporium [Coulter 1993]

KM:
- 0.0048 mM for S-adenosyl-L-methionine; Homo sapiens [Pazmino 1978]
- 0.034 mM for 4-hydroxy-3-methoxyacetophenone (pH 8.0, 37°C); Phanerodontia chrysosporium [Coulter 1993]
- 0.099 mM for S-adenosyl-L-methionine (pH 8.0, 37°C); Phanerodontia chrysosporium [Coulter 1993]
- 2 mM for phenol; Homo sapiens [Pazmino 1978]
- 21.2 mM for acetaminophen; Homo sapiens [Pazmino 1978]

Specific activity:
- 101 µmol/min/mg (pH 8.0, 37°C); Phanerodontia chrysosporium [Coulter 1993]

Localisation:
- membrane (from erythrocyte); Homo sapiens [Pazmino 1979]
- microsome; Cavia porcellus [Axelrod 1968]

Source tissue:
- adrenal gland (low activity); Cavia porcellus [Axelrod 1968]
- erythrocyte; Homo sapiens [Pazmino 1978]
- erythrocyte (activity is lower in membranes from uremic patients on maintenance hemodialysis than in blood from randomly selected subjects); Homo sapiens [Pazmino 1979]
- gut (low activity); Cavia porcellus [Axelrod 1968]
- kidney; Cavia porcellus [Axelrod 1968]
- liver; Cavia porcellus, Oryctolagus cuniculus [Axelrod 1968]
- lung; Cavia porcellus [Axelrod 1968]
- spleen (low activity); Cavia porcellus [Axelrod 1968]
- testis (low activity); Cavia porcellus [Axelrod 1968]

Subunits:
- monomer (1 * 54000, SDS-PAGE); Phanerodontia chrysosporium [Coulter 1993]

Molecular weight:
- 52000 Da (gel filtration); Phanerodontia chrysosporium [Coulter 1993]

pH optimum:
- 7-9; Phanerodontia chrysosporium [Coulter 1993]
- 7.6-8.3; Cavia porcellus [Axelrod 1968]
- 9; Homo sapiens [Pazmino 1978]

Thermal stability:
- 55 °C (rapid inactivation above); Phanerodontia chrysosporium [Coulter 1993]

Storage:
- -4°C, 100 mM potassium phosphate buffer, pH 6.5, 1 mM dithiothreitol, 75% loss of activity, in presence of 10% glycerol 5% loss of activtiy; Phanerodontia chrysosporium [Coulter 1993]
- 2°C, 100 mM potassium phosphate buffer, pH 6.5, 1 mM dithiothreitol, a half-life of approximately 30 h; Phanerodontia chrysosporium [Coulter 1993]

Enzyme: EC 2.1.1.25: phenol O-methyltransferase.
Class: Transferases > Transferring one-carbon groups > Methyltransferases
Synonyms: methyltransferase, phenol, PMT
Protein:
- Cavia porcellus, Mus musculus, Oryctolagus cuniculus, Rattus norvegicus, Homo sapiens, Phanerodontia chrysosporium [Axelrod 1968, Pazmino 1979, Pazmino 1978, Coulter 1993]

References:
[Axelrod 1968] Axelrod, J.; Daly, J. Phenol-O-methyltransferase (1968), Biochim. Biophys. Acta, 159, 472-478.
[Pazmino 1979] Pazmino, P.; Rogoff, F.; Weinshilboum, R.M. Inhibition of human erythrocyte phenol-O-methyltransferase in uremia (1979), Clin. Pharmacol. Ther., 26, 464-472.
[Pazmino 1978] Pazmino, P.A.; Weinshilboum, R.M. Human erythrocyte phenol O-methyltransferase: radiochemical microassay and biochemical properties (1978), Clin. Chim. Acta, 89, 317-329.
[Coulter 1993] Coulter, C.; Kennedy, J.T.; McRoberts, W.C.; Harper, D.B. Purification and properties of an S-adenosylmethionine 2,4-disubstituted phenol O-methyltransferase from Phanerochaete chrysosporium (1993), Appl. Environ. Microbiol., 59, 706-711 .